Oncogenic BRAF signaling and therapeutic inhibition in melanoma
miRNA-driven cancer cell plasticity, tolerance and therapy resistance: lessons from melanoma. Arianna Ortolano, et al. Mol Cancer. 2026;25(NA). PMC12990468, F1

Oncogenic BRAF signaling and therapeutic inhibition in melanoma. Left: The constitutively active BRAFV600 mutation drives MEK1/2 and ERK1/2 phosphorylation, inducing transcriptional programs (e.g. MITF, MMPs, BCL-2) that promote proliferation, invasion, and survival. Right: Targeted BRAFi (vemurafenib, dabrafenib, encorafenib) and MEKi (trametinib, cobimetinib, binimetinib) suppress MAPK pathway activity and downstream oncogenic transcription. The dual RAF/MEK inhibitor avutometinib enhances pathway blockade and therapeutic efficacy

Candidate Homo sapiens genes, from OCR of the figure and alias matching: BRAF, FOS, MYC, CREB1, CREB3, CREB5, CREB3L1, CREB3L2, CREB3L3, CREB3L4, CREM, ATF1, ATF2, MAP2K2, MAP2K1, MAPK1, MAPK3, MAP2K7, JUN, MITF, MMP1, MMP2, MMP3, MMP7, MMP8, MMP9, MMP10, MMP11, MMP12, MMP13, MMP14, MMP15, MMP16, MMP17, MMP19, MMP20, MMP21, MMP23B, MMP24, MMP25, MMP26, MMP27, MMP28, BCL2
